AT-rich interaction domain containing
Organism: Homo sapiens
Source: HGNC, mainclass

Members (15):
1. ARID1A, ARID1B, ARID2, ARID3A, ARID3B, ARID3C, ARID4A, ARID4B, ARID5A, ARID5B, JARID2, KDM5A, KDM5B, KDM5C, KDM5D